Pathway figure: MiRNA-gene-pathway network between sixteen intersection genes, and their corresponding pathways and differentially expressed miRNAs
Paper: Whole-transcriptome analysis of atrophic ovaries in broody chickens reveals regulatory pathways associated with proliferation and apoptosis. Lingbin Liu, et al. Sci Rep. 2018;8:7231. PMC5940789, F6
Candidate Homo sapiens genes, from OCR of the figure and alias matching: CYP1B1, HSD3B2, CASP6, CASP7, MIR466, GABBR2, MMP2, SKP2, SMAD2, ORC2, MYLK, PRKAB2

Caption: The miRNA-gene-pathway network between sixteen intersection genes, and their corresponding pathways and differentially expressed miRNAs. Hexagon, round rectangle and ellipse indicate pathway, gene and miRNA, respectively. Red and green mean up- and down-regulation, respectively.
